Organism: Pectobacterium carotovorum (Erwinia carotovora)

Sub-pathway: 2-dehydro-3-deoxy-D-gluconate from pectin
Step 2 of 5: Putative pectate lyase X, gene PEL X, UniProt P16530, EC 4.2.2.2
  Eliminative cleavage of (1->4)-alpha-D-galacturonan to give oligosaccharides with 4-deoxy-alpha-D-galact-4-enuronosyl groups at their non-reducing ends.
  Cofactors: Ca(2+)
Step 2 of 5: Pectate lyase 1, gene pel1, UniProt P0C1C0, EC 4.2.2.2
  Eliminative cleavage of (1->4)-alpha-D-galacturonan to give oligosaccharides with 4-deoxy-alpha-D-galact-4-enuronosyl groups at their non-reducing ends.
  Cofactors: Ca(2+)
  Location: Secreted
Step 2 of 5: Pectate lyase 2, gene pel2, UniProt P0C1C1, EC 4.2.2.2
  Eliminative cleavage of (1->4)-alpha-D-galacturonan to give oligosaccharides with 4-deoxy-alpha-D-galact-4-enuronosyl groups at their non-reducing ends.
  Cofactors: Ca(2+)
  Location: Secreted
Step 2 of 5: Pectate lyase 3, gene pel3, UniProt P0C1C2, EC 4.2.2.2
  Eliminative cleavage of (1->4)-alpha-D-galacturonan to give oligosaccharides with 4-deoxy-alpha-D-galact-4-enuronosyl groups at their non-reducing ends.
  Cofactors: Ca(2+)
  Location: Secreted

Pathway: pectin degradation (glycan metabolism) in Pectobacterium carotovorum (Erwinia carotovora).
